starch degradation locus of Bacteroides thetaiotaomicron (PUL0469)

Experimentally studied polysaccharide utilization locus (dbCAN-PUL).
Substrate: starch
Direction: degradation
Organism: Bacteroides thetaiotaomicron
Genome: AE015928.1 , 4800873-4816693
Loci: BT3698-BT3705
Evidence: microarray, qPCR
PMID: 18996345
CAZyme families: GH97
Paper: Mucosal glycan foraging enhances fitness and transmission of a saccharolytic human gut bacterial symbiont. 18996345, Cell Host Microbe. 2008 Nov 13;4(5):447-57. doi: 10.1016/j.chom.2008.09.007.

The distal human gut is a microbial bioreactor that digests complex carbohydrates. The strategies evolved by gut microbes to sense and process diverse glycans have important implications for the assembly and operation of this ecosystem. The human gut-derived bacterium Bacteroides thetaiotaomicron forages on both host and dietary glycans. Its ability to target these substrates resides in 88 polysaccharide utilization loci (PULs), encompassing 18% of its genome. Whole genome transcriptional profiling and genetic tests were used to define the mechanisms underlying host glycan foraging in vivo and in vitro. PULs that target all major classes of host glycans were identified. However, mucin O-glycans are the principal host substrate foraged in vivo. Simultaneous deletion of five genes encoding ECF-sigma transcription factors, which activate mucin O-glycan utilization, produces defects in bacterial persistence in the gut and in mother-to-offspring transmission. Thus, PUL-mediated glycan catabolism is an important component in gut colonization and may impact microbiota ecology.

Genes in order:

BT_3698 (susG), 1-2079 (-): transporter, TC 8.A.9.1.1
BT_3699 (susF), 2189-3646 (-)
BT_3700 (susE), 3672-4835 (-)
BT_3701 (susD), 4870-6525 (-): transporter, TC 8.A.46.1.1
BT_3702 (susC), 6547-9558 (-): transporter, TC 1.B.14.6.1
BT_3703 (susB), 9713-11929 (-): CAZyme, GH97
BT_3704 (susA), 12126-13979 (-): transporter, TC 8.A.9.1.2
BT_3705 (susR), 14073-15821 (+)